Schematic inhibitory signaling pathway of N
Therapeutic Potential of Neopyropia yezoensis: An Updated Review. Anshul Sharma, et al. Mar Drugs. 2025 Nov;23(11). PMC12654020, F3

Schematic inhibitory signaling pathway of N. yezoensis extract (PYE) on interferon (IFN)-γ- and tumor necrosis factor (TNF)-α-induced TARC and MDC production in human keratinocytes. Red poly line arrows indicate the activity of N. yezoensis extract (PYE) and black arrows indicate the induction of cytokines. Adapted from MDPI with kind permission from [51] with little modifications. TARC: thymus and activation-regulated chemokine; MDC: macrophage-derived chemokine

Automatic matches of the figure's words to Homo sapiens gene names (unchecked): TNF, MAPK1, MAPK3, EPHB2, MAPK8, MAPK9, MAPK10, CRK, MAPK14, AIMP2, GRAP2, AHSA1, POLDIP2, MAPK11, MAPK12, MAPK13, RELA, SYT1, GORASP1, WNK1, NFKBIA, CD40, ARHGEF7, ASCC1, H3P40, CCL17, ADAM11, CCL22
